N-acetylneuraminate degradation in Streptococcus thermophilus (strain ATCC BAA-491 / LMD-9)

Class: Amino-sugar metabolism

Sub-pathway: D-fructose 6-phosphate from N-acetylneuraminate
Step 5 of 5: Glucosamine-6-phosphate deaminase, gene nagB (STER_0581), UniProt Q03LS1, EC 3.5.99.6
  alpha-D-glucosamine 6-phosphate + H2O = beta-D-fructose 6-phosphate + NH4(+) [RHEA:12172]
  Function: Catalyzes the reversible isomerization-deamination of glucosamine 6-phosphate (GlcN6P) to form fructose 6-phosphate (Fru6P) and ammonium ion.
  Evidence for the pathway: by sequence model
